# Tg
Organism: Mus musculus
Protein name: Thyroglobulin

Receptors in cell-cell communication lists:
Lrp2 (Low-density lipoprotein receptor-related protein 2): listed by Baccin 2020, Cain 2020, CellTalkDB, ConnectomeDB2025, LIANA mouse consensus, NicheNet v1, Skelly 2018, Yuzwa 2016; inferred from the human pair; predicted; secreted ligand; curators' verdict: not expressed; PMID 10702280, 9492085
Asgr1 (Asialoglycoprotein receptor 1): listed by Baccin 2020, Cain 2020, ConnectomeDB2025, LIANA mouse consensus, NicheNet v1, OmniPath ligrecextra, Skelly 2018; inferred from the human pair; predicted; secreted ligand; curators' verdict: not expressed; PMID 12477859
Tpo (Thyroid peroxidase): listed by LIANA mouse consensus